Pathway figure: Qingfei Jiedu decoction inhibits PD-L1 expression in lung adenocarcinoma based on network pharmacology analysis, molecular docking and experimental verification
Paper: Qingfei Jiedu decoction inhibits PD-L1 expression in lung adenocarcinoma based on network pharmacology analysis, molecular docking and experimental verification. Junjie Pan, et al. Front Pharmacol. 2022;13:897966. PMC9454399, F5
Possible Homo sapiens genes, matched automatically to the figure's text: POLI, CD28, ICE1, CD4, TIRAP, LCK, GDA, PTEN, LAT, BATF, MIA
Possible Mus musculus genes, matched automatically to the figure's text: Poli, Cd28, Ice1, Cd4, Tcra, Tirap, tor, Lck, Gda, ras, Pten, Lat, Batf, Mia, Hif1a

Caption: (A) The KEGG analysis of PD-L1 expression and PD-1 checkpoint pathway in cancer (hsa05235 pathway). (B) Key genes of QFJDD acting on the hsa05235 pathway are labeled in red.
